Drug: Triphosadenine disodium salt
KEGG drug D08647
Also called: Adenosine triphosphate disodium; Atenen (TN)

Properties
  Formula: C10H14N5O13P3. 2Na
  Exact mass: 550.9596
  Mol weight: 551.14

Efficacy
  Vasodilator

Targets
  ADORA

Pathways of the targets
  Neuroactive ligand-receptor interaction (hsa04080)

Interactions
  DDI search

Classification
  Anatomical Therapeutic Chemical (ATC) classification > C CARDIOVASCULAR SYSTEM > C01 CARDIAC THERAPY > C01E OTHER CARDIAC PREPARATIONS > C01EB Other cardiac preparations > C01EB10 Adenosine
  Risk category of Japanese OTC drugs > Second-class OTC drugs > Inorganic and organic chemicals > Adenosinetriphosphoric acid
  Target-based classification of drugs > G Protein-coupled receptors > Rhodopsin family > Adenosine > ADORA

Comment
  ATC code: C01EB10
  Chemical structure group: DG00243
  Product (DG00243): D00045<JP/US> D02300<JP>

Cross-references
  CAS: 987-65-5
  PubChem: 96025330
  LigandBox: D08647
  J-GLOBAL: J356.135F J53.503F
